Organisms with evidence: not recorded in this copy
Source: MetaCyc

Reactions in order:
1. betanin + 1-O-feruloyl-β-D-glucose + H+ => lampranthin II + D-glucopyranose (EC 2.3.1.-)
   enzyme: betanin O-feruloyltransferase, gene not recorded (protein 1-O-hydroxycinnamoyl-β-glucose:betanin O-hydroxycinnamoyltransferase)
2. betanin + 1-O-(4-coumaroyl)-β-D-glucose + H+ => lampranthin I + D-glucopyranose (EC 2.3.1.-)
   enzyme: betanin O-4-coumaroyl transferase, gene not recorded (protein 1-O-hydroxycinnamoyl-β-glucose:betanin O-hydroxycinnamoyltransferase)

This is the pathway lampranthin biosynthesis

Identifier: PWY-7265
Pathway class: Alkaloid Biosynthesis
Linked pathways: betanin -> betacyanin biosynthesis
Expected taxonomic range: Caryophyllales
Expected taxonomic range: Caryophyllales
